Reduced cytochrome cL (cpd19500) in ModelSEED biochemistry

Synonyms: Ferrocytochrome cL

KEGG C18234

Formed in:
- Ethanol + 2 Cytochrome cL <=> Acetaldehyde + 2 Reduced cytochrome cL (rxn15989, EC 1.1.2.7)
- 2-Chloroethanol + 2 Cytochrome cL <=> 2-Chloroethanal + 2 Reduced cytochrome cL (rxn15990, EC 1.1.2.7)
- Methanol + 2 Cytochrome cL <=> Formaldehyde + 2 H+ + 2 Reduced cytochrome cL (rxn39283)
- 1-Alcohol + 2 Cytochrome cL <=> 2 H+ + RCHO + 2 Reduced cytochrome cL (rxn40449)